GBP7 (guanylate binding protein 7)
Signalling relations curated in SPIKE. Organism: Homo sapiens.

- Interacts with: FXR1 (Y2H) [PMID 16169070]; SEPHS1 (Y2H) [PMID 16169070]; TFG (Y2H) [PMID 16169070]; PPP1R8 (Y2H) [PMID 16169070]; SERPINB9 (Y2H) [PMID 16169070]; PAFAH1B3 (Y2H) [PMID 16169070]; LSM2 (Y2H) [PMID 16169070]; BTBD2 (Y2H) [PMID 16169070]; MAGI1 (Y2H) [PMID 16169070]; SAT1 (Y2H) [PMID 16169070]; HSPE1 (Y2H) [PMID 16169070]; KLHL20 (Y2H) [PMID 16169070]